A compound

Properties:
- Formula: C7H5O3. Na
- Exact mass: 160.0136
- Mol weight: 160.10

The compound described above: Sodium salicylate
KEGG compound C07587

Comment:
- Same as: D00566

Cross-references:
- CAS: 54-21-7
- PubChem: 9789
